Relations of Homo sapiens SLC26A4 in Recon X, through Pathway Commons
The pairs below are inferred automatically from reactions and complexes. Any citations are for those, not for the pair itself.

SLC26A4 catalyses a step that follows the step catalysed by ACSS1 [PMID 4140137, 4190298, 12759755]; ACSS2 [PMID 4140137, 4190298, 12759755]; ACSS3 [PMID 4140137, 4190298, 12759755]; CYP4F8 [PMID 10405341, 12759755]; ESD [PMID 4436331, 8460164, 12759755]; HADH [PMID 10727395, 12759755]; HSD17B10 [PMID 10727395, 12759755]; HSD17B4 [PMID 10727395, 12759755]; LPO [PMID 10753880, 12759755]; MTHFD1 [PMID 12759755]; SLC12A1 [PMID 7629105, 8640224, 10617769, 12657561, 12739168, 12759755]; SLC12A4 [PMID 8663127, 10187864, 10347194, 10600773, 12657561, 12739168 and 2 more]; SLC12A5 [PMID 8663127, 10187864, 10347194, 10600773, 12657561, 12739168 and 2 more]; SLC12A6 [PMID 8663127, 10187864, 10347194, 10600773, 12657561, 12739168 and 2 more]; SLC12A7 [PMID 8663127, 10187864, 10347194, 10600773, 12657561, 12739168 and 2 more]; SLC4A1 [PMID 11302728, 12027221, 12759755, 14722772]; SLC4A10 [PMID 12759755, 14722772]; SLC4A2 [PMID 11302728, 12027221, 12759755, 14722772]; SLC4A8 [PMID 12759755, 14722772]; SLC4A9 [PMID 11302728, 12027221, 12759755, 14722772]; SLC5A5 [PMID 8559252, 8806637, 9171822, 9341168, 9398842, 9618166 and 10 more]; SLC5A8 [PMID 1217270, 12759755]; SLC6A5 [PMID 12719981, 12759755]; SLC7A9 [PMID 12739169, 12759755, 12811560]; TUBA8 [PMID 10727395, 12759755].
SLC26A4 catalyses a step that precedes the step catalysed by PRDX6 [PMID 10753880, 12759755]; SLC12A1 [PMID 7629105, 8640224, 10617769, 12657561, 12739168, 12759755]; SLC12A4 [PMID 8663127, 10187864, 10347194, 10600773, 12657561, 12739168 and 2 more]; SLC12A5 [PMID 8663127, 10187864, 10347194, 10600773, 12657561, 12739168 and 2 more]; SLC12A6 [PMID 8663127, 10187864, 10347194, 10600773, 12657561, 12739168 and 2 more]; SLC12A7 [PMID 8663127, 10187864, 10347194, 10600773, 12657561, 12739168 and 2 more]; SLC4A1 [PMID 11302728, 12027221, 12759755, 14722772]; SLC4A10 [PMID 12759755, 14722772]; SLC4A2 [PMID 11302728, 12027221, 12759755, 14722772]; SLC4A8 [PMID 12759755, 14722772]; SLC4A9 [PMID 11302728, 12027221, 12759755, 14722772]; SLC5A5 [PMID 8559252, 8806637, 9171822, 9341168, 9388506, 9745458 and 9 more]; SLC5A8 [PMID 1217270, 12759755]; SLC6A5 [PMID 12719981, 12759755]; SLC7A9 [PMID 12739169, 12759755, 12811560].
SLC26A4 controls transport of the chemical chloride [PMID 12759755]; formate [PMID 12759755]; iodide [PMID 12107270, 12759755, 16914891].